A2M: innate immunity interactions
Curated in InnateDB. Organism: Homo sapiens.

- A2M interacts with FGF2 (physical association). comigration in non denaturing gel electrophoresis, PMID 9780213
- A2M interacts with GZMA (physical association). coimmunoprecipitation, PMID 10666226
- A2M interacts with IL2 (physical association). comigration in non denaturing gel electrophoresis, PMID 9780213
- A2M interacts with IL4 (physical association). comigration in non denaturing gel electrophoresis, PMID 17725582
- A2M interacts with IL8 (physical association). comigration in non denaturing gel electrophoresis, PMID 9029135; solid phase assay, PMID 9029135
- A2M interacts with Il18 (physical association). comigration in non denaturing gel electrophoresis, PMID 17725582
- A2M interacts with Il6 (physical association). comigration in non denaturing gel electrophoresis, PMID 17725582
- A2M interacts with LGALS8 (physical association). pull down, serum, PMID 18263896
- A2M interacts with LGALS9 (physical association). pull down, serum, PMID 18263896
- A2M interacts with NGF (physical association). comigration in non denaturing gel electrophoresis, PMID 9780213
- A2M interacts with TGFB1 (physical association). comigration in non denaturing gel electrophoresis, PMID 9780213
- A2M interacts with TGFB2 (physical association). comigration in non denaturing gel electrophoresis, PMID 9780213
- A2M interacts with TNF (physical association). comigration in non denaturing gel electrophoresis, PMID 9780213
- A2M interacts with Tnf (physical association). comigration in non denaturing gel electrophoresis, PMID 17725582
- Complex of 103 interactors (physical association). anti bait coimmunoprecipitation, peripheral blood, PMID 22278372
- ELANE interacts with A2M (physical association). two hybrid, PMID 19506020
- IL6 interacts with A2M (physical association). comigration in non denaturing gel electrophoresis, PMID 9780213
- LGALS3 interacts with A2M (physical association). pull down, serum, PMID 18263896
- PDGFB interacts with A2M (physical association). comigration in non denaturing gel electrophoresis, PMID 9780213